The Notch Signaling Pathway in Recovery of Cardiac Function after Myocardial Infarction
The Role of the Notch Signaling Pathway in Recovery of Cardiac Function after Myocardial Infarction. Olga Kachanova, et al. Int J Mol Sci. 2022 Oct;23(20):12509. PMC9604421, F2

Schematic representation of Notch signaling pathway. A Notch ligand (DLL or JAG) binds to the Notch receptor (Notch1-4). The Notch intracellular domain (NICD) is cleaved when binding the receptor, and activated NICD enters the nucleus, where it interacts with intracellular regulatory complexes, after which the transcription of Notch target genes begins. “Created with BioRender.com”.
